MNXR180304: TR_met51_c_m

Reaction: 3-phosphooxypyruvate [side 1] = 3-phosphooxypyruvate [side 2]
Mass and charge balanced. Transport between compartments.
Compounds:
- 3-phosphooxypyruvate (MNXM541; chebi:18110), C3H2O7P, charge -3, SMILES O=C([O-])C(=O)COP(=O)([O-])[O-]

The same reaction in each source database:
- ModelSEED rxn33366 (TR_met51_c_m): 3-Phosphonooxypyruvate [inside] = 3-Phosphonooxypyruvate [outside]
- ModelSEED rxn33375 (TR_met51_c_x): 3-Phosphonooxypyruvate [inside] = 3-Phosphonooxypyruvate [outside]
- ModelSEED rxn34141 (JM_Cre_665): 3-Phosphonooxypyruvate [inside] = 3-Phosphonooxypyruvate [outside]
